Relations of Homo sapiens ZNF18 in Comparative Toxicogenomics Database, through Pathway Commons
This database curates links between chemicals and genes. Its gene-to-gene pairs are inferred by rule, often only because both genes are linked to the same chemical, so the cited papers may not show a direct effect.

ZNF18 has its expression controlled by NOG [PMID 27188386].
ZNF18 is affected by 17beta-hydroxy-5alpha-androstan-3-one [PMID 29581250]; CGP 52608 [PMID 28238834]; cisplatin [PMID 27392435]; clothianidin [PMID 31626844]; copper(II) sulfate [PMID 19549813]; dorsomorphin [PMID 27188386]; doxorubicin [PMID 29803840]; hydralazine [PMID 17183730]; niclosamide [PMID 36318118]; perfluorooctanoic acid [PMID 36326898]; phenylmercury acetate [PMID 27188386]; testosterone [PMID 33359661]; urethane [PMID 28818685]; valproic acid [PMID 17183730, 23179753].
ZNF18 is in a complex with RORA.